β-alanine degradation I

Organism: Mus musculus
Source: MouseCyc (gene list; steps from MetaCyc)

Reaction steps:
1. β-alanine + 2-oxoglutarate <=> 3-oxopropanoate + L-glutamate (EC 2.6.1.19; RXN-2901)
2. 3-oxopropanoate + coenzyme A + NAD+ => acetyl-CoA + CO2 + NADH (EC 1.2.1.18; RXN-2902)

Genes (2): Abat, Aldh6a1

Identifier: BETA-ALA-DEGRADATION-I-PWY
Synonyms: β-alanine degradation I
Pathway class: β-Alanine Degradation
Expected taxonomic range: Mammalia
References: PMID 3085724, 2768248, 3090932, 8356911, 1527093, 10447691, 5762452

Summary (from the reference record of this pathway):
β-Alanine is a naturally occurring β-amino acid found in animals, plants [PMID 5762452] and microorganisms. It differs from L-alanine (an α-amino acid) in the position of the amino group on the β carbon, rather than the α carbon. In the pathway shown here, β-alanine is converted to malonate semialdehyde by transamination of α-ketoglutarate (2-oxoglutarate) to L-glutamate in an α-ketoglutarate-dependent reaction. Malonate semialdehyde is then converted to acetyl-CoA and CO2 by oxidative decarboxylation.

β-Alanine is synthesized in the liver, primarily by the degradation of uracil. Unlike L-alanine, β-alanine is not incorporated into proteins. In mammals, much of the cellular pool of β-alanine is incorporated into the dipeptide carnosine (β-alanyl-L-histidine). There is considerable research interest in the possible role of β-alanine and carnosine as neurotransmitters. The inhibitory neurotransmitter γ-aminobutyrate (GABA) is also a substrate for liver transaminases, as indicated in the EC 2.6.1.19 reaction. β-Alanine can also be transaminated by a pyruvate-dependent enzyme in liver [PMID 10447691]. These data and other aspects of mammalian β-amino acid metabolism and biochemistry are reviewed in [PMID 3090932].

Malonate-semialdehyde dehydrogenase from rat liver has been purified and characterized as the methylmalonate-semialdehyde dehydrogenase involved in valine degradation. The authors found it to be identical to the malonate-semialdehyde dehydrogenase involved in β-alanine degradation [PMID 2768248]. They found that the production of acetyl-CoA in the presence of malonate semialdehyde, and propionyl-CoA in the presence of methylmalonate-semialdehyde, was stoichiometric with the amount of CoA added. No detectable malonyl-CoA or methylmalonyl-CoA was produced. The authors noted that this enzyme is unique among aldehyde dehydrogenases in its CoA dependency. They proposed that the formation of a CoA ester allows energy conservation during aldehyde oxidation [PMID 8356911, 1527093].

A microbial pathway for β-alanine degradation in Pseudomonas fluorescens is described in MetaCyc pathway β-alanine degradation II.
